Possible Homo sapiens genes, matched automatically to the figure's text: SEMA3E, DRD1, MSN

Caption: Sema3E-PlexD1 signaling regulates pathway-specific synapse formation in the striatum. Direct and indirect pathway MSNs are functionally and molecularly distinct. Direct pathway MSNs express type 1 dopamine receptors (Drd1) and indirect pathway MSNs express type 2 dopamine receptors (Drd2). PlexD1 is exprsssed by Drd1on-direct pathway MSNs in the striatum, whereas Sema3E is expressed by subsets of neurons in the main thalamic nuclei that project to the striatum. Loss of Sema3E-PlexD1 signaling causes functional and anatomical rearrangement of thalamostriatal synapses specifically in direct pathway MSNs without effects on corticostriatal synapses.
Paper: Semaphorin Signaling in Vertebrate Neural Circuit Assembly. Yutaka Yoshida. Front Mol Neurosci. 2012;5:71. PMC3368236, Figure 5
Pathway figure: Sema3E-PlexD1 signaling regulates pathway-specific synapse formation in the striatum
